Pathway figure: TGFB acting on stromal cells in the primary tumour promotes metastasis
Paper: The return of Dr Jekyll in cancer metastasis. Liliana Attisano, et al. EMBO J. 2012 Dec 12;31(24):4486-4487. PMC3545292, Figure 1
Text mining of the figure suggests these Homo sapiens genes: SMAD6, SMAD3, TGFB2, TGFB3, SMAD2, SMAD4, IL11, TGFB1, SMAD9, SMAD1, SMAD5, SMAD7

Caption: TGFβ acting on stromal cells in the primary tumour promotes metastasis. Colorectal cancer cells (CRCs) are frequently insensitive to TGFβ as a result of mutations in pathway components, including the TGFβ receptors (TBRs) and Smads. At the primary tumour site, CRCs that secrete high level of TGFβ induce expression of IL11 in the cancer-associated fibroblasts (CAFs) found in the adjacent stroma. The CRCs then respond to the IL11 via GP130 and this promotes tumour colonization of secondary sites.
